EC 2.3.1.258: N-terminal methionine Nalpha-acetyltransferase NatE (BRENDA) (part 1 of 2)
Synonyms: ARD1, EC 2.3.1.88, hNaa50, hNatA, MtRimI, N-terminal acetyltransferase E, NAA10, NAA15, Naa50, Naa50/San, Naa50p, Naa50p (NAT5/SAN) N-terminal acetyltransferase complex, Nalpha-acetyltransferase, NAT, NAT1, NAT5, NAT5/SAN, NatA, NatA/Naa50 complex, NatE, RimI, RimI acetyltransferase, Rv3420c, SAN, ScNaa50, ScNatA, SpNaa50, SpNatA
MetaCyc pathways: Ac/N-end rule pathway

Protein in Homo sapiens: NAA50 (Q9GZZ1) [Arnesen 2006, Liszczak 2011, Evjenth 2012, Evjenth 2009, Hou 2007]; studied in [Van Damme 2015, Rong 2016, Reddi 2016]; NAA50 (Q9GZZ1), NAA10 (P41227), NAA15 (Q9BXJ9) (NatE subunits Naa50, Naa10, and Naa15) [Deng 2020]; NAA50 (Q9GZZ1), NAA10 (P41227), NAA15 (Q9BXJ9) (NatE subunits Naa50,Naa10, and Naa15) [Lyon 2019]; NAA50 (Q9GZZ1), NAA10 (P41227), NAA15 (Q9BXJ9) (NatE complex subunits Naa50, Naa10, and Naa15) [Deng 2019]
Reaction and mechanism in Homo sapiens: acetyl-CoA + an N-terminal-L-methionyl-L-leucyl-[protein] = an N-terminal-Nalpha-acetyl-L-methionyl-L-leucyl-[protein] + CoA (hNaa50p utilizes an ordered bi bi reaction of the Theorell-Chance type, substarte binding study and dynamics using NMR spectroscopy. Acetyl-CoA induces a conformational change that is required for the peptide to bind to the active site. Addition of peptide in the absence of acetyl-CoA does not alter the structure of the protein) [Evjenth 2012]
Natural substrates and products in Homo sapiens: acetyl-CoA + MLGPEGGRWG -> CoA + Ac-MLGPEGGRWG [Liszczak 2011]; acetyl-CoA + peptide -> CoA + Nalpha-acetylpeptide [Liszczak 2011, Evjenth 2012]; acetyl-CoA + an N-terminal-L-methionyl-L-methionyl-[protein] -> an N-terminal-Nalpha-acetyl-L-methionyl-L-methionyl-[protein] + CoA (best substrate) [Reddi 2016]
Substrates and products in Homo sapiens: acetyl-CoA + MLGPEGGRWGRPVGRRRRP -> acetyl-CoA + Nalpha-acetyl-MLGPEGGRWGRPVGRRRRP [Liszczak 2011]; acetyl-CoA + peptide -> CoA + Nalpha-acetylpeptide (peptide substrate binding structure, overview) [Liszczak 2011]; acetyl-CoA + MLGPEGGRWGRPVGRRRRPVRVYP -> ? (optimal in vitro substrate) [Evjenth 2012]; Naa50p also possesses Nepsilon-autoacetylation activity [Evjenth 2012]; ectopically expressed hNaa50 results, predominantly, in the N-terminal-acetylation of N-terminal Met (iMet) starting N-termini, including iMet-Lys, iMet-Val, iMet-Ala, iMet-Tyr, iMet-Phe, iMet-Leu, iMet-Ser, and iMet-Thr N-termini. Presence of a kinetic competition between Naa50 and Met-aminopeptidases [Van Damme 2015]; acetyl-CoA + MDELFRRR -> Nalpha-acetyl-MDELFRRR + CoA [Evjenth 2009]; acetyl-CoA + MFGPERRR -> Nalpha-acetyl-MFGPERRR + CoA [Evjenth 2009]; acetyl-CoA + MIGPERRR -> Nalpha-acetyl-MIGPERRR + CoA [Evjenth 2009]; acetyl-CoA + MKEEVRRR -> Nalpha-acetyl-MKEEVRRR + CoA [Evjenth 2009]; acetyl-CoA + MLALIRRR -> Nalpha-acetyl-MLALIRRR + CoA [Evjenth 2009]; acetyl-CoA + MLDPERRR -> Nalpha-acetyl-MLDPERRR + CoA [Evjenth 2009]; acetyl-CoA + MLGPERRR -> Nalpha-acetyl-MLGPERRR + CoA (best substrate) [Evjenth 2009]; acetyl-CoA + MLGTERRR -> Nalpha-acetyl-MLGTERRR + CoA [Evjenth 2009]; acetyl-CoA + MLGTGRRR -> Nalpha-acetyl-MLGTGRRR + CoA [Evjenth 2009]; acetyl-CoA + MLLPERRR -> Nalpha-acetyl-MLLPERRR + CoA [Evjenth 2009]; acetyl-CoA + MLRPERRR -> Nalpha-acetyl-MLRPERRR + CoA [Evjenth 2009]; Naa50p (Nat5/San) displays both protein Nalpha- and Nepsilon-acetyltransferase activity [Evjenth 2009]; no activity with peptides SESSRRR, SYSMRRR, and DDIARRR [Evjenth 2009]; preferably the enzyme acetylates oligopeptides with N-termini Met-Leu-Xxx-Pro. Furthermore, the enzyme autoacetylates lysines 34, 37, and 140 in vitro as well as histone 4 [Evjenth 2009]; acetyl-CoA + MAAA -> Nalpha-acetyl-MAAA + CoA [Reddi 2016]; acetyl-CoA + MDAA -> Nalpha-acetyl-MDAA + CoA [Reddi 2016]; acetyl-CoA + MEAA -> Nalpha-acetyl-MEAA + CoA [Reddi 2016]; acetyl-CoA + MFAA -> Nalpha-acetyl-MFAA + CoA [Reddi 2016]; acetyl-CoA + MGAA -> Nalpha-acetyl-MGAA + CoA [Reddi 2016]; acetyl-CoA + MHAA -> Nalpha-acetyl-MHAA + CoA [Reddi 2016]; acetyl-CoA + MIAA -> Nalpha-acetyl-MIAA + CoA [Reddi 2016]; acetyl-CoA + MKAA -> Nalpha-acetyl-MKAA + CoA [Reddi 2016]; acetyl-CoA + MLAA -> Nalpha-acetyl-MLAA + CoA [Reddi 2016]; acetyl-CoA + MMAA -> Nalpha-acetyl-MMAA + CoA (substrate with highest catalytic efficiency) [Reddi 2016]
Substrates and products in Homo sapiens: acetyl-CoA + MNAA -> Nalpha-acetyl-MNAA + CoA [Reddi 2016]; acetyl-CoA + MQAA -> Nalpha-acetyl-MQAA + CoA [Reddi 2016]; acetyl-CoA + MRAA -> Nalpha-acetyl-MRAA + CoA [Reddi 2016]; acetyl-CoA + MSAA -> Nalpha-acetyl-MSAA + CoA [Reddi 2016]; acetyl-CoA + MTAA -> Nalpha-acetyl-MMAA + CoA [Reddi 2016]; acetyl-CoA + MVAA -> Nalpha-acetyl-MVAA + CoA [Reddi 2016]; acetyl-CoA + MWAA -> Nalpha-acetyl-MWAA + CoA [Reddi 2016]; acetyl-CoA + MYAA -> Nalpha-acetyl-MYAA + CoA [Reddi 2016]; the enzyme acetylates all MXAA peptides except for MPAA [Reddi 2016]; acetyl-CoA + N-terminal-L-methionyl-L-leucyl-glycyl-L-proline => N-terminal-Nalpha-acetyl-L-methionyl-L-leucyl-glycyl-L-proline + CoA [Deng 2020]; complex hNatE, comprising subunits Naa10 and Naa15 (NatA) and Naa50, is more active than hNAA50 alone [Deng 2020]; N-terminal acetylation (NTA) is an irreversible protein modification [Lyon 2019]
Cofactors in Homo sapiens: acetyl-CoA [Liszczak 2011, Lyon 2019]; acetyl-CoA (acetyl-CoA induces a conformational change that is required for the peptide to bind to the active site) [Evjenth 2012]
Activators (+) in Homo sapiens: NAA50 activity is increased through NAA15 tethering. hNatA significantly enhances the catalytic efficiency of hNatE [Deng 2020]
Inhibitors (-) in Homo sapiens: CoA (competitive product inhibition; product inhibition, competitive versus acetyl-CoA, noncompetitive against peptide substrate well in line with a ternary complex mechanism. The non-competitive inhibition pattern observed when CoA is tested against peptide as variable substrate and at fixed concentrations of acetyl-CoA also rules out a ping-pong mechanism) [Evjenth 2012]; desulfo-CoA (competitive inhibition; competitive versus acetyl-CoA) [Evjenth 2012]; HYPK (UniProt ID Q9NX55, a protein with intrinsic NAA10 catalytic subunit inhibitory activity. HYPK and hNAA50 can bind to hNatA simultaneously to form a tetrameric hNatE/HYPK complex. hNatE displays an about 8.6fold decrease of Km, and an about 1.1fold decrease of kcat, with an overall 7.7fold increase of catalytic efficiency, compared to hNAA50. In the presence HYPK, hNatE displays an about 1.3fold decrease in Km, and an about 3.8fold decrease in kcat, with an overall 2.9fold decrease in catalytic efficiency compared to hNatE alone. The hNatE/HYPK structure reveals a negative cooperative mechanism. Over the HYPK and hNatA interaction interface within the tetrameric complex, polar interactions between HYPK-Glu74 and hNAA15-Tyr158, between the backbone carbonyl of HYPK-Thr100 and hNAA15-Lys687, between the backbone carbonyl of HYPK-Asn129 and hNAA15-Arg697, and between HYPK-Asn129 and hNAA15-Lys696 are observed) [Deng 2020]; NAA50 and HYPK each contribute to NAA10 activity inhibition through structural alteration of the NAA10 substrate-binding site. NAA50 activity is increased through NAA15 tethering, but is inhibited by HYPK through structural alteration of the NatE substrate-binding site. hNAA50 and HYPK inhibit hNatA activity, and HYPK is dominant. The hNatE structure reveals molecular basis for enzyme crosstalk [Deng 2020]
Ki in Homo sapiens: 0.00227 mM for CoA (with acetyl-CoA, pH 7.4, temperature not specified in the publication) [Evjenth 2012]; 0.0027 mM for CoA (pH and temperature not specified in the publication) [Evjenth 2012]; 0.00277 mM for CoA (with peptide, pH 7.4, temperature not specified in the publication) [Evjenth 2012]; 0.067 mM for desulfo-CoA (pH and temperature not specified in the publication) [Evjenth 2012]; 0.067 mM for desulfo-CoA (with acetyl-CoA, pH 7.4, temperature not specified in the publication) [Evjenth 2012]
KM in Homo sapiens: steady-state kinetics, overview [Evjenth 2012]; 0.005 mM for acetyl-CoA (pH 7.4, temperature not specified in the publication) [Evjenth 2012]; 0.0069 mM for acetyl-CoA (at pH 8.5 and 37°C) [Evjenth 2009]; 0.079 mM for MLGPERRR (at pH 8.5 and 37°C) [Evjenth 2009]; 0.091 mM for MLDPERRR (at pH 8.5 and 37°C) [Evjenth 2009]; 0.185 mM for MIGPERRR (at pH 8.5 and 37°C) [Evjenth 2009]; 0.19 mM for MLALIRRR (at pH 8.5 and 37°C) [Evjenth 2009]; 0.32 mM for MLGTGRRR (at pH 8.5 and 37°C) [Evjenth 2009]; 0.416 mM for MLGTERRR (at pH 8.5 and 37°C) [Evjenth 2009]; 0.46 mM for MLRPERRR (at pH 8.5 and 37°C) [Evjenth 2009]; 0.478 mM for MLLPERRR (at pH 8.5 and 37°C) [Evjenth 2009]; 3.734 mM for MFGPERRR (at pH 8.5 and 37°C) [Evjenth 2009]; 0.0962 mM for N-terminal-L-methionyl-L-leucyl-glycyl-L-proline (recombinant hNatE, pH 8.5, 37°C) [Deng 2020]; 0.8315 mM for N-terminal-L-methionyl-L-leucyl-glycyl-L-proline (recombinant hNaa50, pH 8.5, 37°C) [Deng 2020]; binding kinetics of hNaa50 and hNatA, Naa50 tightly binds to NatA [Deng 2019]
kcat in Homo sapiens: 0.04 s-1 for MLGTGRRR (at pH 8.5 and 37°C) [Evjenth 2009]; 0.09 s-1 for MLGTERRR (at pH 8.5 and 37°C) [Evjenth 2009]; 0.11 s-1 for MLALIRRR (at pH 8.5 and 37°C) [Evjenth 2009]; 0.12 s-1 for MLGPERRR (at pH 8.5 and 37°C) [Evjenth 2009]; 0.12 s-1 for MLDPERRR (at pH 8.5 and 37°C) [Evjenth 2009]; 0.18 s-1 for MIGPERRR (at pH 8.5 and 37°C) [Evjenth 2009]; 0.0515 s-1 for N-terminal-L-methionyl-L-leucyl-glycyl-L-proline (recombinant hNatE, pH 8.5, 37°C) [Deng 2020]; 0.0575 s-1 for N-terminal-L-methionyl-L-leucyl-glycyl-L-proline (recombinant hNaa50, pH 8.5, 37°C) [Deng 2020]
kcat/KM in Homo sapiens: 0.069 mM-1 s-1 for N-terminal-L-methionyl-L-leucyl-glycyl-L-proline (recombinant hNaa50, pH 8.5, 37°C) [Deng 2020]; 0.535 mM-1 s-1 for N-terminal-L-methionyl-L-leucyl-glycyl-L-proline (recombinant hNatE, pH 8.5, 37°C) [Deng 2020]
Function in Homo sapiens: malfunction (depletion of Naa50 in HeLa cells causes cohesion defects in interphase) [Rong 2016]; physiological function (Naa50 promotes sister-chromatid cohesion and promotes binding of sororin to cohesin) [Rong 2016]; malfunction (enzyme depletion causes premature sister chromatid separation in HeLa cells) [Hou 2007]; physiological function (the acetyltransferase activity of San stabilizes the mitotic cohesin at the centromeres in a shugoshin-independent manner. The enzyme is specifically required for the maintenance of the centromeric cohesion in mitosis) [Hou 2007]; the human N-terminal acetyltransferase E (NatE) contains NAA10 and NAA50 as catalytic subunits, and NAA15 auxiliary as subunit and associates with HYPK, a protein with intrinsic NAA10 inhibitory activity. hNatE and inhibitor HYPK form a tetrameric complex. Analysis of the molecular basis for how NatE and HYPK cooperate, cryo-EM structures of human NatE and NatE/HYPK complexes, overview. NAA50 and HYPK exhibit negative cooperative binding to NAA15 in vitro and in human cells by inducing NAA15 shifts in opposing directions. HYPK and hNAA50 can bind to hNatA simultaneously to form a tetrameric hNatE/HYPK complex [Deng 2020]; physiological function (enzyme complex NatE co-translationally acetylates the N-terminus of half the proteome to mediate diverse biological processes, including protein half-life, localization, and interaction. The complex hNatE, comprising subunits Naa10 and Naa15 (NatA) and Naa50, is more active than hNAA50 alone) [Deng 2020]; evolution (there are seven known NAT types (NatA through NatG), each composed of one or more specific subunits and having specific substrates defined by the very first amino acid residue (serine, alanine, etc.)) [Lyon 2019]; metabolism (the enzyme is involved in the co-translational N-terminal protein modification process, overview) [Lyon 2019]; the NatE enzyme complex is composed of the subunits Naa50, Naa10, and Naa15 [Lyon 2019]; physiological function (N-terminal acetylation (NTA) is among the most widespread co-translational modifications found in eukaryotic proteins. NTA is carried out by N-terminal acetyltransferases (NATs), which catalyze the transfer of an acetyl moiety from acetyl coenzyme A to the N-terminal amino group of the nascent polypeptides as they emerge from the ribosome. NTA is estimated to affect up to 90% of human proteins and influences their folding, localization, complex formation, and degradation, along with a variety of cellular functions ranging from apoptosis to gene regulation. NTA is an irreversible protein modification) [Lyon 2019]
Function in Homo sapiens: evolution (the crystal structure of yeast NatA/Naa50 is used as a scaffold to uncover evolutionarily conserved catalytic crosstalk within the orthologous complexes in yeast and human, overview. NatA/Naa50 forms a stable complex through evolutionarily conserved interactions, yeast Naa50 alone is defective in activity due to compromised substrate binding. The Saccharomyces cerevisiae ScNaa15 auxiliary subunit of NatA displays a high degree of structure conservation with Schizosaccharomyces pombe SpNaa15 and human hNaa15. NatA-Naa50 from yeast and human make conserved interactions) [Deng 2019]; malfunction (yeast Naa50 alone is defective in activity due to compromised substrate binding. Evolutionarily conserved Naa15 TY mutants can disrupt NatA-Naa50 association) [Deng 2019]; the NatA/Naa50 complex contains two catalytic subunits and one auxiliary subunit for co-translational N-terminal acetylation, structure and mechanism of acetylation by the N-terminal dual enzyme NatA/Naa50 complex, overview. NatA-Naa50 interactions promote catalytic crosstalk between Naa10 and Naa50 [Deng 2019]; physiological function (NatA (EC 2.3.1.255) co-translationally acetylates the N-termini of over 40% of eukaryotic proteins and can associate with another catalytic subunit, Naa50, to form a ternary NatA/Naa50 dual enzyme complex (also called NatE). NatA/Naa50 forms a stable complex through evolutionarily conserved interactions, yeast Naa50 alone is defective in activity due to compromised substrate binding, mechanism, overview) [Deng 2019]
Localisation in Homo sapiens: cytoplasm [Arnesen 2006, Hou 2007]; cytosol [Lyon 2019]; ribosome (near to) [Lyon 2019]
Source tissue in Homo sapiens: AU-565 cell [Arnesen 2006]; HCC-1569 cell [Arnesen 2006]; HEK-293 cell [Arnesen 2006, Reddi 2016]; HeLa cell [Arnesen 2006, Rong 2016, Reddi 2016, Hou 2007]; NPA cell [Arnesen 2006]; TAD-2 cell [Arnesen 2006]; A-549 cell [Reddi 2016]; DU-145 cell [Reddi 2016]; Hep-G2 cell [Reddi 2016]; MDA-MB-231 cell [Reddi 2016]; MRC-5 cell [Reddi 2016]; SK-N-SH cell [Reddi 2016]; HCT-116 cell [Hou 2007]; HEK-293T cell [Hou 2007]
Variants in Homo sapiens: F27A (site-directed mutagenesis, inactive mutant) [Liszczak 2011]; F27A (the mutant shows less than 10% of wild type catalytic efficiency) [Liszczak 2011]; F35A (site-directed mutagenesis, inactive mutant) [Liszczak 2011]; F35A (the mutant shows less than 10% of wild type catalytic efficiency) [Liszczak 2011]; H112A (site-directed mutagenesis, inactive mutant) [Liszczak 2011]; H112A (the mutant shows less than 10% of wild type catalytic efficiency) [Liszczak 2011]; H112F (site-directed mutagenesis, inactive mutant) [Liszczak 2011]; H112F (the mutant shows less than 10% of wild type catalytic efficiency) [Liszczak 2011]; I142A (site-directed mutagenesis, the mutant shows reduced activity compared to the wild-type enzyme) [Liszczak 2011]; I142A (the mutant shows 42.2% of wild type catalytic efficiency) [Liszczak 2011]; P28A (site-directed mutagenesis, the mutant shows reduced activity compared to the wild-type enzyme) [Liszczak 2011]; P28A (the mutant shows less 13.4% of wild type catalytic efficiency) [Liszczak 2011]; V29A (site-directed mutagenesis, the mutant shows reduced activity compared to the wild-type enzyme) [Liszczak 2011]; V29A (the mutant shows 12.3% of wild type catalytic efficiency) [Liszczak 2011]; Y139A (site-directed mutagenesis, inactive mutant) [Liszczak 2011]; Y139A (the mutant shows less than 10% of wild type catalytic efficiency) [Liszczak 2011]; Y31A (site-directed mutagenesis, inactive mutant) [Liszczak 2011]; Y31A (the mutant shows less than 10% of wild type catalytic efficiency) [Liszczak 2011]; Y73A (site-directed mutagenesis, inactive mutant) [Liszczak 2011]; Y73A (the mutant shows less than 10% of wild type catalytic efficiency) [Liszczak 2011]; Y73F (site-directed mutagenesis, inactive mutant) [Liszczak 2011]; Y73F (the mutant shows less than 10% of wild type catalytic efficiency) [Liszczak 2011]; H112A (inactive) [Evjenth 2012]; H112A (NMR spectroscopy using the catalytically inactive hNaa50p mutant) [Evjenth 2012]; Y124F (the mutant shows decreased activity compared to the wild type enzyme) [Hou 2007]; L814P (site-directed mutagenesis, the hNAA15 mutant is defective for HYPK inhibition and reduces hNatA thermostability, hNAA10 binding is not affected) [Deng 2020]; T406Y (site-directed mutagenesis, the hNAA15 mutant can disassociate hNAA50 from hNatA in vitro, hNAA10 binding is not affected) [Deng 2020]; recombinant GST-tagged hNaa50 fails to pull down Schizosaccharomyces pombe SpNatA and hNaa50 and SpNatA cannot form a stoichiometric complex [Deng 2019]
Subunits in Homo sapiens: x * 40000, GST-tagged enzyme, SDS-PAGE [Rong 2016]; x * 19000, SDS-PAGE [Hou 2007]; the NatE enzyme complex is composed of the subunits Naa50, Naa10, and Naa15 [Lyon 2019]
Molecular weight in Homo sapiens: 40000 Da [Rong 2016]; 19000 Da (x * 19000, SDS-PAGE) [Hou 2007]
pH optimum in Homo sapiens: 8 (assay at) [Liszczak 2011]; 7.4-8 (assay at) [Evjenth 2012]; 8.5 (assay at) [Deng 2020]
Temperature optimum in Homo sapiens: 37 °C (assay at) [Deng 2020]
Crystal structure in Homo sapiens: enzyme bound to a native substrate peptide fragment (MLGPEGGRWG) and CoA, hanging drop vapor diffusion method, using 16% (w/v) PEG 8000, 20% (v/v) glycerol, and 40 mM potassium phosphate (monobasic, pH 5.0) [Liszczak 2011]; Naa50p bound to a native substrate peptide fragment and CoA, hanging drop vapor diffusion method, mixing of 12 mg/ml protein in 25 mM HEPES, pH 7.5, 100 mM NaCl, and 10mM dithiothreitol, with peptide MLGPEGGRWG solution, and crystallization solution, containing 16% PEG 8000, 20% glycerol, and 40 mM potassium phosphate, pH 5.0, in a 1:3:3 molar ratio, 20°C, 1-3 days, X-ray diffraction structure determination and analysis at 2.75 A resolution [Liszczak 2011]; hanging drop vapor diffusion method, using 20% (w/v) PEG 3350 and 0.2 M sodium formate [Reddi 2016]; purified hNatE and hNatE in complex with inhibitor HYPK, X-ray diffraction structure determination and analysis at 4.5-5.0 A resolution [Deng 2020]
Cloning in Homo sapiens: expressed in Escherichia coli BL21(DE3) cells [Liszczak 2011, Reddi 2016, Hou 2007]; expression of GST-tagged full-length Naa50p with a TEV protease-cleavable site in Escherichia coli strain BL21(DE3) [Liszczak 2011]; expression in Saccharomyces cerevisiae lacking endogenous Naa50 [Van Damme 2015]; expressed in Escherichia coli [Evjenth 2009]; recombinant expression of hNaa15 mutants in HeLa cells, recombinant expression of N-terminally His-tagged NatA in Spodoptera frugiperda Sf9 cells, recombinant expression of His-tagged hNaa50 in Escherichia coli strain Rosetta (DE3)pLysS and strain BL21(DE3), coexpression of tagged HYPK [Deng 2020]; recombinant overexpression of GST-tagged hNaa50 and hNatA in Spodoptera frugiperda Sf9 cells using the baculovirus transfection system [Deng 2019]
Purification in Homo sapiens: HiTrap SP column chromatography, and Superdex 75 gel filtration [Liszczak 2011]; recombinant GST-tagged full-length Naa50p from Escherichia coli strain BL21(DE3) by glutathione affinity chromatography and cleavage of the GST-tag by TEV protease, followed by ion exchange chromatography and gel filtration [Liszczak 2011]; nickel affinity column chromatography [Reddi 2016]; recombinant hNaa15 mutants, hNaa50, and hNatA by affinity chromatography and gel filtration [Deng 2020]; recombinant GST-tagged hNaa50 and hNatA fromSf9 insect cells by affinity chromatography and gel filtration [Deng 2019]
Application in Homo sapiens: medicine (Naa50p is a therapeutic anti-cancer target, the structure of the ternary Naa50p complex also provides a molecular scaffold for the design of NAT-specific small molecule inhibitors with possible therapeutic applications) [Liszczak 2011]
Names used in Homo sapiens: NAT5 (subunit of NatA) [Arnesen 2006]; NatA [Arnesen 2006, Liszczak 2011]; Naa50p [Liszczak 2011, Evjenth 2012, Evjenth 2009]; Naa50p (subunit of NatA) [Liszczak 2011]; Naa50p (NAT5/SAN) N-terminal acetyltransferase complex [Liszczak 2011]; NAT [Liszczak 2011]; NAT5/SAN [Liszczak 2011, Evjenth 2012, Evjenth 2009]; Naa50 [Van Damme 2015, Rong 2016, Deng 2020, Lyon 2019, Deng 2019]; NatA (subunit of NatA) [Evjenth 2009]; Naa50 (subunit of NatE) [Reddi 2016]; NatE [Reddi 2016, Deng 2020, Lyon 2019, Deng 2019]; SAN [Hou 2007]; N-terminal acetyltransferase E [Deng 2020]; NAA10 [Deng 2020, Lyon 2019, Deng 2019]; NAA15 [Deng 2020, Lyon 2019, Deng 2019]; NAT5 (UniProt) [Lyon 2019]; hNaa50 [Deng 2019]; hNatA [Deng 2019]; NatA/Naa50 complex [Deng 2019]

Protein in Saccharomyces cerevisiae: studied in [Van Damme 2015]; NAT5 (Q08689), NAA10 (P41227), NAT1 (P12945) (NatE complex subunits Naa50, Naa10 (ARD1), and Naa15 (Nat1)) [Lyon 2019]; NAT5 (Q08689), ARD1 (P07347), NAT1 (P12945) (NatE complex subunits Naa50, Naa10 (ARD1), and Naa15 (Nat1)) [Deng 2019]
Substrates and products in Saccharomyces cerevisiae: potential substrates that are less acetylated in strains lacking isoform Naa50 are: vacuolar morphogenesis protein 7, nuclear cap-binding protein subunit 2, 60S ribosomal protein L16-A, aromatic amino acid aminotransferase 1, tRNA guanosine-2'-O-methyltransferase TRM3, low specificity L-threonine aldolase [Van Damme 2015]; N-terminal acetylation (NTA) is an irreversible protein modification [Lyon 2019]
Cofactors in Saccharomyces cerevisiae: acetyl-CoA [Lyon 2019]
KM in Saccharomyces cerevisiae: binding kinetics of ScNaa50 and ScNatA [Deng 2019]
Function in Saccharomyces cerevisiae: evolution (there are seven known NAT types (NatA through NatG), each composed of one or more specific subunits and having specific substrates defined by the very first amino acid residue (serine, alanine, etc.). SpNaa50 and ScNaa50 do not contain an optimal Q/RxxGxG/A consensus acetyl-CoA binding motif) [Lyon 2019]; metabolism (the enzyme is involved in the co-translational N-terminal protein modification process, overview) [Lyon 2019]; the NatE enzyme complex is composed of the subunits Naa50 and Naa15 [Lyon 2019]; physiological function (N-terminal acetylation (NTA) is among the most widespread co-translational modifications found in eukaryotic proteins. NTA is carried out by N-terminal acetyltransferases (NATs), which catalyze the transfer of an acetyl moiety from acetyl coenzyme A to the N-terminal amino group of the nascent polypeptides as they emerge from the ribosome. NTA is an irreversible protein modification) [Lyon 2019]; evolution (the crystal structure of yeast NatA/Naa50 is used as a scaffold to uncover evolutionarily conserved catalytic crosstalk within the orthologous complexes in yeast and human, overview. NatA/Naa50 forms a stable complex through evolutionarily conserved interactions, yeast Naa50 alone is defective in activity due to compromised substrate binding. The Saccharomyces cerevisiae ScNaa15 auxiliary subunit of NatA displays a high degree of structure conservation with Schizosaccharomyces pombe SpNaa15 and human hNaa15. NatA-Naa50 from yeast and human make conserved interactions) [Deng 2019]; malfunction (yeast Naa50 alone is defective in activity due to compromised substrate binding. Evolutionarily conserved Naa15 TY mutants can disrupt NatA-Naa50 association. Deletion of ScNaa50 shows no phenotype, while Naa50 knockout in higher organisms has been shown to perturb sister chromatid cohesion) [Deng 2019]; the NatA/Naa50 complex contains two catalytic subunits and one auxiliary subunit for co-translational N-terminal acetylation, structure and mechanism of acetylation by the N-terminal dual enzyme NatA/Naa50 complex, overview. NatA-Naa50 interactions promote catalytic crosstalk between Naa10 and Naa50. Shaped like a horseshoe, ScNaa15 of NatA is composed of 15 TPR motifs, which often mediate protein-protein interactions. The auxiliary subunit, consisting of a total 42 alpha-helices, serves as the binding scaffold for both catalytic subunits. ScNaa10 is completely wrapped by the Naa15 helices (from alpha11 to alpha30, encompassing residues Lys198-Gly595) with extensive interactions. Naa50 contacts both subunits of NatA [Deng 2019]
Function in Saccharomyces cerevisiae: physiological function (NatA (EC 2.3.1.255) co-translationally acetylates the N-termini of over 40% of eukaryotic proteins and can associate with another catalytic subunit, Naa50, to form a ternary NatA/Naa50 dual enzyme complex (also called NatE). NatA/Naa50 forms a stable complex through evolutionarily conserved interactions, yeast Naa50 alone is defective in activity due to compromised substrate binding, mechanism, overview) [Deng 2019]
Localisation in Saccharomyces cerevisiae: cytosol [Lyon 2019]; ribosome (near to) [Lyon 2019]
Variants in Saccharomyces cerevisiae: N-terminal analyses comparing wild-type and scNaa50 deletion strains of Saccharomyces cerevisiae [Lyon 2019]
Subunits in Saccharomyces cerevisiae: the NatE enzyme complex is composed of the subunits Naa50 and Naa15 [Lyon 2019]
Crystal structure in Saccharomyces cerevisiae: NatA/Naa50 complex, i.e. NatE, including full-length ScNaa15 (residues 1-854), C-terminally truncated ScNaa10 (1-226 out of 238 total residues), and full-length ScNaa50 (residues 1-176), in the presence of inositol hexaphosphate (IP6) and bi-substrate analogues for both Naa10 and Naa50, X-ray diffraction structure determination and analysis [Lyon 2019]; purified recombinant ScNatA/Naa50 complex, X-ray diffraction structure determination and analysis at 2.7 A resolution [Deng 2019]
Cloning in Saccharomyces cerevisiae: recombinant expression ofthe NatA/Naa50 complex, i.e. NatE, in Escherichia coli [Lyon 2019]; recombinant overexpression of GST-tagged hNaa50 and hNatA in Spodoptera frugiperda Sf9 cells using the baculovirus transfection system [Deng 2019]
Purification in Saccharomyces cerevisiae: recombinant GST-tagged hNaa50 and hNatA fromSf9 insect cells by affinity chromatography and gel filtration [Deng 2019]
Names used in Saccharomyces cerevisiae: Naa50 [Van Damme 2015, Lyon 2019, Deng 2019]; ARD1 [Lyon 2019, Deng 2019]; NAA10 [Lyon 2019, Deng 2019]; NAA15 [Lyon 2019, Deng 2019]; NAT1 [Lyon 2019, Deng 2019]; NAT5 (UniProt) [Lyon 2019]; NatE [Lyon 2019, Deng 2019]; NatA/Naa50 complex [Deng 2019]; ScNaa50 [Deng 2019]; ScNatA [Deng 2019]

Protein in Schizosaccharomyces pombe: studied in [Lyon 2019, Deng 2019]
Substrates and products in Schizosaccharomyces pombe: N-terminal acetylation (NTA) is an irreversible protein modification [Lyon 2019]
Cofactors in Schizosaccharomyces pombe: acetyl-CoA [Lyon 2019]
Metals and ions in Schizosaccharomyces pombe: NaCl (SpNaa50 maintains the ability to co-migrate with SpNatA in sizing buffer with NaCl concentration as high as 1 M) [Deng 2019]
KM in Schizosaccharomyces pombe: binding kinetics of SpNaa50 and SpNatA, Naa50 tightly binds to NatA [Deng 2019]
Function in Schizosaccharomyces pombe: evolution (there are seven known NAT types (NatA through NatG), each composed of one or more specific subunits and having specific substrates defined by the very first amino acid residue (serine, alanine, etc.). SpNaa50 and ScNaa50 do not contain an optimal Q/RxxGxG/A consensus acetyl-CoA binding motif) [Lyon 2019]; metabolism (the enzyme is involved in the co-translational N-terminal protein modification process, overview) [Lyon 2019]; the NatE enzyme complex is composed of the subunits Naa50 and Naa15 [Lyon 2019]; physiological function (N-terminal acetylation (NTA) is among the most widespread co-translational modifications found in eukaryotic proteins. NTA is carried out by N-terminal acetyltransferases (NATs), which catalyze the transfer of an acetyl moiety from acetyl coenzyme A to the N-terminal amino group of the nascent polypeptides as they emerge from the ribosome. NTA is an irreversible protein modification) [Lyon 2019]; evolution (the crystal structure of yeast NatA/Naa50 is used as a scaffold to uncover evolutionarily conserved catalytic crosstalk within the orthologous complexes in yeast and human, overview. NatA/Naa50 form a stable complex through evolutionarily conserved interactions, yeast Naa50 alone is defective in activity due to compromised substrate binding. The Saccharomyces cerevisiae ScNaa15 auxiliary subunit of NatA displays a high degree of structure conservation with Schizosaccharomyces pombe SpNaa15 and human hNaa15. NatA-Naa50 from yeast and human make conserved interactions) [Deng 2019]; malfunction (yeast Naa50 alone is defective in activity due to compromised substrate binding. Evolutionarily conserved Naa15 TY mutants can disrupt NatA-Naa50 association) [Deng 2019]; the NatA/Naa50 complex contains two catalytic subunits and one auxiliary subunit for co-translational N-terminal acetylation, structure and mechanism of acetylation by the N-terminal dual enzyme NatA/Naa50 complex, overview. NatA-Naa50 interactions promote catalytic crosstalk between Naa10 and Naa50 [Deng 2019]; physiological function (NatA (EC 2.3.1.255) co-translationally acetylates the N-termini of over 40% of eukaryotic proteins and can associate with another catalytic subunit, Naa50, to form a ternary NatA/Naa50 dual enzyme complex (also called NatE). NatA/Naa50 form a stable complex through evolutionarily conserved interactions, yeast Naa50 alone is defective in activity due to compromised substrate binding, mechanism, overview) [Deng 2019]
Localisation in Schizosaccharomyces pombe: cytosol [Lyon 2019]; ribosome (near to) [Lyon 2019]
Variants in Schizosaccharomyces pombe: recombinant GST-tagged hNaa50 fails to pull down Schizosaccharomyces pombe SpNatA and hNaa50 and SpNatA cannot form a stoichiometric complex [Deng 2019]
Subunits in Schizosaccharomyces pombe: the NatE enzyme complex is composed of the subunits Naa50 and Naa15 [Lyon 2019]
Crystal structure in Schizosaccharomyces pombe: NatA/Naa50 complex, i.e. NatE, X-ray diffraction structure determination and analysis [Lyon 2019]
Cloning in Schizosaccharomyces pombe: recombinant overexpression of N-terminally GST-tagged SpNatA and SpNaa50 in Escherichia coli [Deng 2019]
Purification in Schizosaccharomyces pombe: recombinant GST-tagged SpNatA and SpNaa50 from Escherichia coli by glutathione affinity chromatography and gel filtration, SpNaa50 maintains the ability to co-migrate with SpNatA in sizing buffer with NaCl concentration as high as 1 M [Deng 2019]
Names used in Schizosaccharomyces pombe: ARD1 [Lyon 2019, Deng 2019]; NAA10 [Lyon 2019, Deng 2019]; NAA15 [Lyon 2019, Deng 2019]; Naa50 [Lyon 2019, Deng 2019]; NAT1 [Lyon 2019, Deng 2019]; NAT5 (UniProt) [Lyon 2019]; NatE [Lyon 2019, Deng 2019]; NatA/Naa50 complex [Deng 2019]; SpNaa50 [Deng 2019]; SpNatA [Deng 2019]

References:
[Arnesen 2006] Arnesen, T.; Anderson, D.; Torsvik, J.; Halseth, H.B.; Varhaug, J.E.; Lillehaug, J.R. Cloning and characterization of hNAT5/hSAN: an evolutionarily conserved component of the NatA protein N-alpha-acetyltransferase complex (2006), Gene, 371, 291-295.
[Liszczak 2011] Liszczak, G.; Arnesen, T.; Marmorsteins, R. Structure of a ternary Naa50p (NAT5/SAN) N-terminal acetyltransferase complex reveals the molecular basis for substrate-specific acetylation (2011), J. Biol. Chem., 286, 37002-37010.
[Evjenth 2012] Evjenth, R.H.; Brenner, A.K.; Thompson, P.R.; Arnesen, T.; Fr?ystein, N.A.; Lillehaug, J.R. Human protein N-terminal acetyltransferase hNaa50p (hNAT5/hSAN) follows ordered sequential catalytic mechanism: combined kinetic and NMR study (2012), J. Biol. Chem., 287, 10081-10088.
[Van Damme 2015] Van Damme, P.; Hole, K.; Gevaert, K.; Arnesen, T. N-terminal acetylome analysis reveals the specificity of Naa50 (Nat5) and suggests a kinetic competition between N-terminal acetyltransferases and methionine aminopeptidases (2015), Proteomics, 15, 2436-2446.
[Evjenth 2009] Evjenth, R.; Hole, K.; Karlsen, O.; Ziegler, M.; Amesen, T.; Lillehaug, J. Human Naa50p (Nat5/San) displays both protein Nalpha- and Nepsilon-acetyltransferase activity (2009), J. Biol. Chem., 284, 31122-31129.
[Rong 2016] Rong, Z.; Ouyang, Z.; Magin, R.S.; Marmorstein, R.; Yu, H. Opposing functions of the N-terminal acetyltransferases Naa50 and NatA in sister-chromatid cohesion (2016), J. Biol. Chem., 291, 19079-19091.
[Reddi 2016] Reddi, R.; Saddanapu, V.; Chinthapalli, D.; Sankoju, P.; Sripadi, P.; Addlagatta, A. Human Naa50 protein displays broad substrate specificity for amino-terminal acetylation: Detailed structural and biochemical analysis using tetrapeptide library (2016), J. Biol. Chem., 291, 20530-20538.
[Hou 2007] Hou, F.; Chu, C.; Kong, X.; Yokomori, K.; Zou, H. The acetyltransferase activity of San stabilizes the mitotic cohesin at the centromeres in a shugoshin-independent manner (2007), J. Cell Biol., 177, 587-597.
[Deng 2020] Deng, S.; McTiernan, N.; Wei, X.; Arnesen, T.; Marmorstein, R. Molecular basis for N-terminal acetylation by human NatE and its modulation by HYPK (2020), Nat. Commun., 11, 818 .
[Lyon 2019] Lyon, G. From molecular understanding to organismal biology of N-terminal acetyltransferases (2019), Structure, 27, 1053-1055 .
[Deng 2019] Deng, S.; Magin, R.; Wei, X.; Pan, B.; Petersson, E.; Marmorstein, R. Structure and mechanism of acetylation by the N-terminal dual enzyme NatA/Naa50 complex (2019), Structure, 27, 1057-1070.e4 .